AMP biosynthesis via de novo pathway in Synechococcus sp. (strain CC9311)

Class: Purine metabolism

Sub-pathway: AMP from IMP
Step 1 of 2: Adenylosuccinate synthetase, gene purA (sync_2023), UniProt Q0I8J6, EC 6.3.4.4
  IMP + L-aspartate + GTP = N(6)-(1,2-dicarboxyethyl)-AMP + GDP + phosphate + 2 H(+) [RHEA:15753]
  Cofactors: Mg(2+)
  Location: Cytoplasm
  Evidence for the pathway: by sequence model
